ZNF675: pathway-derived functional interactions
Reactome functional interaction network. Organism: Homo sapiens.

- ZNF675 is acted on by [expression control] NFYB.